# hsa-miR-17-5p (part 1 of 2)

Organism: Homo sapiens
Source: miRTarBase
Content: experimentally tested microRNA to target interactions; genes are those of the organism named

Repressed targets with strong evidence (90):
- TBC1D2 (TBC1 domain family member 2): Luciferase reporter assay, qRT-PCR, Western blot; PMID 23285084
- JAK1 (Janus kinase 1): Luciferase reporter assay, Western blot (site AAACCUGUGGCCACUCUAUAUGCACUUUGUUUACUC); Luciferase reporter assay, Western blot, Other, HITS-CLIP, qrt-pcr, microarray; PMID 20299512, 32683798, 16940181
- TNF (tumor necrosis factor): Luciferase reporter assay; PMID 26041742
- BRCA2 (BRCA2 DNA repair associated): Immunohistochemistry, Luciferase reporter assay, qRT-PCR, Western blot; PMID 26750490
- NPAS3 (neuronal PAS domain protein 3): In situ hybridization, Luciferase reporter assay, Microarray, qRT-PCR, Western blot; PMID 22228753
- SIRT7 (sirtuin 7): Western blotting (site GAUGAAGAACAGUUGGCACUUUG); PMID 32442343
- KAT2B (lysine acetyltransferase 2B): Immunocytochemistry, Luciferase reporter assay, qRT-PCR, Western blot; PMID 23095762
- MDM2 (MDM2 proto-oncogene): In situ hybridization, Western blot, Luciferase reporter assay (site TCACTGCAAG, TCACTGCAAC); PMID 23391506
- HSPB2 (heat shock protein family B (small) member 2): Western blot; Luciferase reporter assay, Western blotting, qRT-PCR; PMID 20209605, 35154459
- PTPRO (protein tyrosine phosphatase receptor type O): Luciferase reporter assay, Western blot (site ACUAUAUAGGCUGUGAAAACGCACUUUC); Luciferase reporter assay (site AUAUAGGCUGUGAAAACGCACUUUC); Luciferase reporter assay, Western blot, Other; PMID 18644370, 27720936, 19136465
- NCOA3 (nuclear receptor coactivator 3): Luciferase reporter assay, Northern blot, qRT-PCR, Western blot, Northern blot;Western blot;qRT-PCR (site UCUACCAGAACUAAGCACUUUG); Immunohistochemistry, qRT-PCR, Western blot; Luciferase reporter assay, Northern blot, qRT-PCR, Western blot, Other, Northern blot;Western blot;qRT-PCR, HITS-CLIP, Immunohistochemistry; PMID 16940181, 23436804, 18700987, 19734348
- VIM (vimentin): Other, luciferasereporterassay, westernblotting, qrt-pcr; Other, luciferasereporterassay, westernblotting, qrt-pcr (site GTTTCCCCTAAACCGCTAGGAGC); PMID 33826035, 32546833, 19734348
- TP53COR1 (tumor protein p53 pathway corepressor 1): Luciferase reporter assay, qRT-PCR, Western blot; PMID 28391277
- IPMK (inositol polyphosphate multikinase): Luciferase reporter assay, Western blotting, qRT-PCR (site UGGCGUGCACAAAGACACUUUA); PMID 35986866
- FBXO31 (F-box protein 31): Luciferase reporter assay; Luciferase reporter assay, qRT-PCR, Western blot; PMID 19734348, 25115392
- MAPK9 (mitogen-activated protein kinase 9): qRT-PCR, Luciferase reporter assay, Western blot; Immunoblot, Luciferase reporter assay, qRT-PCR; qRT-PCR, Luciferase reporter assay, Western blot, Other, Immunoblot; PMID 18700987, 23029228, 20299512, 20505989
- YES1 (YES proto-oncogene 1, Src family tyrosine kinase): Luciferase reporter assay; qRT-PCR, Luciferase reporter assay, Western blot (site ACCAGAUCAGGGACUUGAAUGCACUUUUGCUCAUG); PMID 19734348, 25561420
- VEGFA (vascular endothelial growth factor A): ELISA, Luciferase reporter assay (site GAGACUCUGCGCAGAGCACUUUG, GAGACUCUGCGCAGUCAACUUUG); ELISA, Luciferase reporter assay, Other, qrt-pcr; PMID 18320040, 15944709, 31776299, 18521848
- PARP1 (poly(ADP-ribose) polymerase 1): Luciferase reporter assay, Western blotting, qRT-PCR, Flow cytometry (site UUGACUUUCUUAUGGGCACUUUU//CUUAUGGGCACUUUUGUCUUCCA); PMID 36246167
- HIF1A (hypoxia inducible factor 1 subunit alpha): Luciferase reporter assay, Microarray, qRT-PCR, Western blot; Luciferase reporter assay, qRT-PCR, Western blot; Luciferase reporter assay, Microarray, qRT-PCR, Western blot, HITS-CLIP; PMID 24252850, 23911400, 20144731
- ITGB8 (integrin subunit beta 8): Luciferase reporter assay, qRT-PCR (site ACUAGUGUCGUUGUAGCACUUUA, ACUAGUGUCGUUGUAGGAGUAUA); PMID 23602254
- NABP1 (nucleic acid binding protein 1): Luciferase reporter assay; PMID 19734348
- DNMT1 (DNA methyltransferase 1): Luciferase reporter assay; PMID 23306545
- PIK3R1 (phosphoinositide-3-kinase regulatory subunit 1): Luciferase reporter assay, Western blotting, RNA-seq, qRT-PCR; PMID 31938022
- TCF3 (transcription factor 3): Luciferase reporter assay (site ggcugguaacaacaacagcacuuua, ggcugguaacaacaggggtgta); PMID 23492770
- RUNX1 (RUNX family transcription factor 1): Luciferase reporter assay, Reporter assay, qRT-PCR, Western blot (site ACACATGCAGTAGCACTTTG, ACACATGCAGTGGGAGTGTG); PMID 17589498
- BMP2 (bone morphogenetic protein 2): Flow, Luciferase reporter assay, qRT-PCR, Western blot; PMID 23399447
- SMOC2 (SPARC related modular calcium binding 2): Luciferase reporter assay, Western blotting (site AAACACAUAGUAUUUGCACUUUG); PMID 33835671
- SMAD3 (SMAD family member 3): CLASH, luciferasereporterassay, westernblotting, qrt-pcr; PMID 31558704
- RND3 (Rho family GTPase 3): Luciferase reporter assay, qRT-PCR, Western blot (site UUCUAUGUCUUACAAAUCGAUCG); PMID 22132820
- BCL2 (BCL2 apoptosis regulator): Luciferase reporter assay (site CACCATTAGCTATAATGGCACTTTG, CACCATTAGCTATAATGGCAGTCTG); Luciferase reporter assay, qRT-PCR, Western blot; Luciferase reporter assay, Other, qRT-PCR, Western blot; PMID 19666108, 24280866, 19734348, 31797280, 19478946
- SMURF1 (SMAD specific E3 ubiquitin protein ligase 1): Luciferase reporter assay, qRT-PCR, Western blot; PMID 21898695
- MAP3K12 (mitogen-activated protein kinase kinase kinase 12): Luciferase reporter assay (site CTGTTTACACATTTTGCACTTG, CTGTTTACACATTTTGGACATG); Luciferase reporter assay, Other; PMID 19666108, 20940405, 18700987
- ZNFX1 (zinc finger NFX1-type containing 1): Luciferase reporter assay; PMID 19734348
- TLR7 (toll like receptor 7): Luciferase reporter assay (site AUGCUUGUAAUCCCAGCACUUUG); PMID 26041742
- PDLIM7 (PDZ and LIM domain 7): Luciferase reporter assay, qRT-PCR, Western blot; PMID 24257599
- CCND1 (cyclin D1): Luciferase reporter assay, qRT-PCR, Western blot (site AUUCCAUUUCCAAGCACUUUCAGUCCAAUA); Luciferase reporter assay; Luciferase reporter assay, qRT-PCR, Western blot, Other, PAR-CLIP, HITS-CLIP; PMID 18695042, 21283765, 19823025, 19734348
- TNFSF12 (TNF superfamily member 12): Luciferase reporter assay; PMID 19478946
- APP (amyloid beta precursor protein): Luciferase reporter assay, Western blot; Luciferase reporter assay, Western blot, Other, CLASH; PMID 19110058, 18320040
- ZFYVE9 (zinc finger FYVE-type containing 9): Immunoblot, Immunohistochemistry, In situ hybridization, Luciferase reporter assay, qRT-PCR (site AUACCCAAAUCAUUUGCACUUUA, AUACCCAAAUCAUUUAAUUAAAA); PMID 27508097
- ADAR (adenosine deaminase RNA specific): Luciferase reporter assay; PMID 23728176
- TGFBR2 (transforming growth factor beta receptor 2): Immunoblot, Luciferase reporter assay, Microarray, qRT-PCR, Western blot (site UAGCCAAUAACAUUUGCACUUUA); qRT-PCR, Luciferase reporter assay, Western blot; Luciferase reporter assay, Immunohistochemistry, qRT-PCR, Western blot (site UAGCCAAUAACAUUUGCACUUUA); Immunoblot, Immunohistochemistry, In situ hybridization, Luciferase reporter assay, qRT-PCR (site UAGCCAAUAACAUUUGCACUUUA, UAGCCAAUAACAUUUAAUUAAAU); Immunoblot, Luciferase reporter assay, Microarray, qRT-PCR, Western blot, Other, HITS-CLIP, PAR-CLIP; PMID 20940405, 25011053, 27120811, 27508097, 20144731
- TP53INP1 (tumor protein p53 inducible nuclear protein 1): qRT-PCR, Western blot, Reporter assay (site UCAGGGUCAGCUGUA----CACUUUAU); Luciferase reporter assay, qRT-PCR, Western blot (site UACACUUUAUU, CAGCACUUUG); PMID 22730212, 23333058
- SOCS6 (suppressor of cytokine signaling 6): Luciferase reporter assay, qRT-PCR, Western blot (site aacCCUGCAUCUUGCACUUUg); PMID 24801601
- EGR2 (early growth response 2): Luciferase reporter assay, qRT-PCR, Western blot; PMID 27725906
- TIMP3 (TIMP metallopeptidase inhibitor 3): Immunohistochemistry, Luciferase reporter assay, qRT-PCR, Western blot (site TTTCTTGCAAATTTAGCACTTGG, TTTCTTGCAAATTTAGCTGAAGG); Immunohistochemistry, Luciferase reporter assay, qRT-PCR, Western blot; PMID 23990326, 32306499
- TRIM8 (tripartite motif containing 8): Luciferase reporter assay, qRT-PCR, Western blot (site AACUUCCUGUAGUGA GCACUUU GUAU, AACUUCCUGUAGUGA uaACggU GUAU); Luciferase reporter assay, qRT-PCR; PMID 28327152, 26077989
- PKNOX1 (PBX/knotted 1 homeobox 1): Luciferase reporter assay (site UAUAUGUAGAUAUAGAAGAGUGCACUUUUCUAU, UAUAUGUAGAUAUAGAAGAGUGACGCGUUCUAU); PMID 27123834
- LDLR (low density lipoprotein receptor): Luciferase reporter assay, qRT-PCR, Western blot; PMID 23285084
- HBP1 (HMG-box transcription factor 1): Reporter assay; PMID 20505989
- PPP2R2A (protein phosphatase 2 regulatory subunit Balpha): Luciferase reporter assay; PMID 27720936
- CDKN1A (cyclin dependent kinase inhibitor 1A): qRT-PCR, Luciferase reporter assay, Western blot, Reporter assay; qRT-PCR, Western blot, Northern blot, Luciferase reporter assay; qRT-PCR, Luciferase reporter assay, Western blot; Luciferase reporter assay, qRT-PCR;Other; Luciferase reporter assay, Western blot; Luciferase reporter assay; Luciferase reporter assay, qRT-PCR, Western blot (site UGGCACUUUGA, UGGGAAAAUGA); Luciferase reporter assay, qRT-PCR, Western blot (site agaaguaaACAGAUGGCACUUU); Luciferase reporter assay, qRT-PCR, Western blot (site AAAAGAAAUAAAAAGCACUUUu); Luciferase reporter assay, qRT-PCR, Western blot (site AGAAGUAAACAGAUGGCACUUUG, AUCCCUCCCCAGUUCAUUGCACUUUG); qRT-PCR, Luciferase reporter assay, Western blot, Northern blot, Other, qRT-PCR;Other, Reporter assay, HITS-CLIP; PMID 18212054, 18493594, 20190813, 18941111, 20227518, 21283765, 23333058, 24989082, 27774777, 26482648, 19821056
- BMPR2 (bone morphogenetic protein receptor type 2): Luciferase reporter assay, qRT-PCR, Western blot (site GCACTTT); Luciferase reporter assay; Luciferase reporter assay, qRT-PCR, Western blot, Other, HITS-CLIP; PMID 19390056, 24145352, 19734348
- RBL1 (RB transcriptional corepressor like 1): Luciferase reporter assay; Luciferase reporter assay, Other; PMID 21283765, 20209605
- E2F1 (E2F transcription factor 1): Western blot; Luciferase reporter assay, Northern blot, Western blot, Reporter assay (site UGGGGGGGCUCUAACUGCACUUUC, CCUGCCUCCCACUGCUCUGCCCCACCCUCCAAUCUGCACUUUG); Northern blot, qRT-PCR, Western blot; Luciferase reporter assay; PMID 18836483, 15944709, 16940181, 21283765
- MFN2 (mitofusin 2): Luciferase reporter assay, Western blot; PMID 27640178
- GAP43 (growth associated protein 43): Luciferase reporter assay, Western blotting, Immunofluorescence, qRT-PCR; PMID 32095982
- UBE2C (ubiquitin conjugating enzyme E2 C): Luciferase reporter assay, qRT-PCR, Western blot (site AAGAAGUACCUGCAAGAAACCUACUCAAAGCAGGUCACCAGCCAGGA); PMID 25760688
- VLDLR (very low density lipoprotein receptor): ELISA, Luciferase reporter assay, qRT-PCR, Western blot; PMID 28374070
- MYC (MYC proto-oncogene, bHLH transcription factor): Western blot; Western blot, Other, CLASH; PMID 18695042, 19734348
- ZBTB4 (zinc finger and BTB domain containing 4): Luciferase reporter assay; PMID 24220575
- PTEN (phosphatase and tensin homolog): Luciferase reporter assay, Western blot; Luciferase reporter assay; Luciferase reporter assay (site AGGATTAATAAAGATGGCACTTTC, AGGATTAATAAAGATGGCACTTT); Luciferase reporter assay (site TTACAGGAA); Luciferase reporter assay, Western blot, qRT-PCR (site caATTAGGATTAATAAAGATGGCACTTTC, GAGATTCTACAGTAAGCGTTTTTt); Luciferase reporter assay, qRT-PCR, Western blot (site UAAAGAUGGCACUUUC); Western blot, Luciferase reporter assay (site A-TACCTGT-CTACTCATGGTTAAGAAGAGCACTTTA-5585, TGTAGTTGCTCtgtAA-CACTTTG-6737); Luciferase reporter assay, Western blot, qRT-PCR, Other, HITS-CLIP; Luciferase reporter assay, Western blotting, qRT-PCR (site ggauuaauaaagauGGCACUUUc); PMID 20227518, 21283765, 20388916, 23418359, 24220575, 24912422, 24462867, 23391506, 32574667, 32190669, 31933738, 33537818 and 1 more
- STAT3 (signal transducer and activator of transcription 3): Immunoblot, Luciferase reporter assay; Luciferase reporter assay, Microarray, Northern blot, qRT-PCR, Western blot; Immunoblot, Luciferase reporter assay, HITS-CLIP, Microarray, Northern blot, qRT-PCR, Western blot; PMID 25594054, 23059786, 32095982, 32683798
- PKD2 (polycystin 2, transient receptor potential cation channel): Luciferase reporter assay, qRT-PCR, Western blot (site AUUGCUAAUCUUCUGCACUUUA, UUAAUGUGUAAUACUGAGCACUUUA); PMID 19821056
- MMP2 (matrix metallopeptidase 2): Western blot; PMID 20209605
- RAD21 (RAD21 cohesin complex component): Luciferase reporter assay, qRT-PCR, Western blot; PMID 26482648
- EPAS1 (endothelial PAS domain protein 1): Luciferase reporter assay (site ctttttctgagatgctcacttta, atcctgctcacaaaatcacttta); PMID 24194900
- SIRPA (signal regulatory protein alpha): Luciferase reporter assay; PMID 23562609
- CCL1 (C-C motif chemokine ligand 1): Luciferase reporter assay; PMID 19734348
- WEE1 (WEE1 G2 checkpoint kinase): Luciferase reporter assay; PMID 21283765
- CYP7B1 (cytochrome P450 family 7 subfamily B member 1): Immunofluorescence, qRT-PCR, Western blot; PMID 27278684
- CCND2 (cyclin D2): Luciferase reporter assay; PMID 21283765
- DAPK3 (death associated protein kinase 3): GFP reporter assay, qRT-PCR, Western blot; PMID 26117336
- PHLPP1 (PH domain and leucine rich repeat protein phosphatase 1): Immunoblot, Luciferase reporter assay; PMID 22116552
- BCL2L11 (BCL2 like 11): Luciferase reporter assay, Western blot (site UUUGCGUCUUUCCUCAUCACUUUU, CUUCACUCCUUUAAAUUCACUUUG); qRT-PCR, Western blot, Northern blot, Luciferase reporter assay; Luciferase reporter assay, Western blot; Luciferase reporter assay, Western blot, qRT-PCR, Northern blot, Other, PAR-CLIP, HITS-CLIP; PMID 19136465, 18493594, 20227518, 18941111, 18212054, 20926598, 17608773, 19815577
- NPAT (nuclear protein, coactivator of histone transcription): Luciferase reporter assay; PMID 19734348
- ETV1 (ETS variant transcription factor 1): Luciferase reporter assay, qRT-PCR, microarray, Western blotting; qRT-PCR, Western blot; PMID 23969726, 26158900
- RB1 (RB transcriptional corepressor 1): Luciferase reporter assay; PMID 21283765
- ABCA1 (ATP binding cassette subfamily A member 1): ELISA, Luciferase reporter assay, qRT-PCR, Western blot (site GCACUUU, GAUCAAU); PMID 25785043
- DNAJC27 (DnaJ heat shock protein family (Hsp40) member C27): Luciferase reporter assay; PMID 19734348
- CLU (clusterin): Immunohistochemistry, qRT-PCR, Western blot; PMID 23436804
- MEF2D (myocyte enhancer factor 2D): Luciferase reporter assay (site CTGATTGCACGGGTGTACTTTTG, CTGATTGCACGGGTGTACATATG); Luciferase reporter assay, Other; PMID 19666108, 20227518, 18320040
- SMAD4 (SMAD family member 4): Luciferase reporter assay; Luciferase reporter assay, Microarray, Other, PAR-CLIP; PMID 24220575, 17589498
- FYCO1 (FYVE and coiled-coil domain autophagy adaptor 1): Luciferase reporter assay, qRT-PCR (site UCUCUUUCCUCUUAAGCACUUUU); PMID 38482429
- IGFBP3 (insulin like growth factor binding protein 3): Luciferase reporter assay, qRT-PCR; PMID 27621763
- GPR137B (G protein-coupled receptor 137B): Luciferase reporter assay; PMID 19734348
- RBL2 (RB transcriptional corepressor like 2): Luciferase reporter assay; Immunohistochemistry, Luciferase reporter assay, Microarray, qRT-PCR, Western blot (site uguauauuugugauagcacuuuc, ccuguauaaguggaggcacuuua); PMID 21283765, 23250421
- ARID4B (AT-rich interaction domain 4B): Luciferase reporter assay, Western blotting, qRT-PCR (site GCAGGACUUGCUAAAGCACUUUG); PMID 38383173
- CLOCK (clock circadian regulator): Immunohistochemistry, Luciferase reporter assay, qRT-PCR, Western blot (site gcactttt, taagcacttta); PMID 27440219
- TCEAL1 (transcription elongation factor A like 1): Luciferase reporter assay, qRT-PCR, Western blot; Luciferase reporter assay, Microarray, Northern blot, qRT-PCR, Western blot; Luciferase reporter assay, Western blot; Other, qRT-PCR, Luciferase reporter assay, Western blot, Microarray, Northern blot; PMID 23716467, 23059786, 28280038, 19734348

Tested and not found to be a functional target (6):
- THBS1 (thrombospondin 1): Microarray, qRT-PCR; PMID 20940405
- ICAM1 (intercellular adhesion molecule 1): Luciferase reporter assay; PMID 19949084
- TGFB1 (transforming growth factor beta 1): qRT-PCR; PMID 23433743
- SELE (selectin E): Luciferase reporter assay; PMID 19949084
- LIMK1 (LIM domain kinase 1): Immunoblot, Luciferase reporter assay, qRT-PCR; PMID 23029228
- E2F3 (E2F transcription factor 3): Luciferase reporter assay; PMID 21283765

Weak evidence from AGO2 Immunoprecipitation, Immunofluorescence, Microarray, qRT-PCR, PMID 27245839 (1):
KCNMA1

Weak evidence from CLASH, PMID 23622248 (261):
ABI2, ACOT2, ADARB1, AGO1, AK1, AMD1, ANKRD27, APEX1, ARHGAP10, ARHGAP5, ARHGEF7, ARIH1, ARL9, ARPC2, ASH1L, ASNS, ASPNAT, ATF3, ATP5F1B, ATRX, ATXN7, AZIN1, BACE1, BAZ2A, BLVRA,
BTN3A1, CANX, CAP1, CBL, CCDC47, CCT6A, CDIN1, CEP20, CETN2, CHD4, CHST14, CHTF8, CLPTM1, CNEP1R1, COA1, COPS3, COX7B, CPE, CPS1, CPSF1, CTSA, DCAF1, DCBLD2, DCTPP1, DCUN1D4,
DEPDC1, DHX33, DNMBP, DPYSL2, EARS2, EEF1A1, EFHC1, EHMT2, EIF4G2, EIF4G3, ELMO2, ELP2, ENPP5, EPB41L2, EPB41L5, ERCC2, ERLIN1, FAABTP, FAM8A1, FANCA, FASN, FBXO28, FER, FTH1, FXR2,
GANAB, GAPDH, GDAP1, GDF11, GLO1, GNAS, GNB1, GPI, GPM6A, H2AC17, H2AC18, H2AC25, H3C15, H4C15, H4C3, HDAC10, HEXIM1, HNRNPU, HSP90AA1, HTT, HUWE1, IGFBP5, ILF3, IMMT, IRAK1
